Endothelial and Vascular Functions by Carbon Monoxide via Crosstalk With Nitric Oxide
Regulation of Endothelial and Vascular Functions by Carbon Monoxide via Crosstalk With Nitric Oxide. Yoon Kyung Choi, et al. Front Cardiovasc Med. 2021;8:649630. PMC8071856, F2

CO momentarily downregulates NF-κB signaling in ECs and SMCs during the inflammatory condition. Transient HO-1/CO pathway blocks TNF-α-mediated NF-κB activation and subsequent miR-155-5p biogenesis. miR-155-5p downregulates eNOS and sGC by targeting their transcripts, resulting in vasoconstriction. Therefore, inhibition of NF-κB-responsive miR-155-5p biogenesis by CO may recover vasorelaxation and contractile phenotype. Red dash: blockade signal by CO. NF-κB, nuclear factor-κB; EC, endothelial cell; SMC, smooth muscle cell; TNF-α, tumor necrosis factor-α; eNOS, endothelial nitric oxide synthase; L-Arg, L-arginine; sGC, soluble guanylyl cyclase; GTP, guanosine triphosphate; cGMP, cyclic guanosine monophosphate.

Text mining of the figure suggests these Homo sapiens genes: DYM, TNF, NFKB1, HMOX1, ARHGEF12, NOS3, ENO4, SGCB, GUCY1A2, GUCY1A1, GUCY1B1, GUCY1B2, MTG1, PIK3CA, PIK3CB, PIK3CD, PIK3CG, PIK3R3, PIK3R4, PIK3R5, PIK3R6, PIK3R1, PIK3R2, AKT1, AKT2, AKT3
